7,2'-dihydroxy-4'-methoxy-isoflavanol carbocation intermediate 2 (cpd28767) in ModelSEED biochemistry

formula C16H19O5, charge 0, mass 291.323

Formed in:
- 2 H+ + 7,2'-dihydroxy-4'-methoxy-isoflavanol carbocation intermediate 1 <=> 7,2'-dihydroxy-4'-methoxy-isoflavanol carbocation intermediate 2 (rxn28289)
Consumed in:
- 7,2'-dihydroxy-4'-methoxy-isoflavanol carbocation intermediate 2 <=> H2O + 3 H+ + (-)-Medicarpin (rxn28290)